Compound: Gomisin H
KEGG compound C17820

## Properties
* Formula: C23H30O7
* Exact mass: 418.1992
* Mol weight: 418.48

## Cross-references
* PubChem: 163311834
* ChEBI: 188660
